Organisms with evidence: Escherichia coli str. K-12 substr. MG1655, Bacillus subtilis, Saccharomyces cerevisiae, Gluconobacter oxydans, Methanococcus maripaludis, Acinetobacter baylyi ADP1, Arabidopsis thaliana, Amycolatopsis methanolica, Corynebacterium glutamicum R, Methanocaldococcus jannaschii, Ruta graveolens, Pseudomonas aeruginosa PAO1, Saccharolobus solfataricus, Thermotoga maritima, Chlamydia trachomatis, Thermococcus kodakarensis, Zea mays, Salinispora tropica, Actinoalloteichus caeruleus, Prunella vulgaris, Tapinella panuoides, Pseudomonas aeruginosa, Homo sapiens, Rattus norvegicus, Cucumis melo, Petunia x hybrida
Source: MetaCyc
The source copy stores no step order; order and directions below are inferred from shared metabolites.

Reaction steps:
1. phosphoenolpyruvate + D-erythrose 4-phosphate + H2O <=> 3-deoxy-D-arabino-heptulosonate 7-phosphate + phosphate (EC 2.5.1.54)
   enzyme: 3-deoxy-7-phosphoheptulonate synthase [Escherichia coli], encoded by aroG (b0754); cofactors: Fe2+; inhibited by 2-phospho-D-glycerate (competitive), L-alanine, 3-methylphosphoenolpyruvate (competitive), L-dihydrophenylalanine, L-phenylalanine (allosteric), 2,3-diphospho-D-glycerate (competitive), β-2-thienyl-D,L-Alanine, 3-propylphosphoenolpyruvate (competitive); located in cytosol
   enzyme: 3-deoxy-7-phosphoheptulonate synthase [Escherichia coli], encoded by aroH (b1704); activated by Fe2+; inhibited by L-tryptophan; located in cytosol
   enzyme: DAHP synthase, gene not recorded (protein AroA); activated by Co2+, Cd2+; inhibited by prephenate (allosteric), 3-bromopyruvate, Cu2+, p-hydroxymercuribenzoate, chorismate (allosteric)
   enzyme: 3-deoxy-7-phosphoheptulonate synthase [Escherichia coli], encoded by aroF (b2601); inhibited by phosphate (noncompetitive), L-tyrosine (competitive), 3-deoxy-D-arabino-heptulosonate 7-phosphate; located in cytosol
   enzyme: 3-deoxy-7-phosphoheptulonate synthase [Bacillus subtilis], encoded by aroA
2. 3-deoxy-D-arabino-heptulosonate 7-phosphate => 3-dehydroquinate + phosphate (EC 4.2.3.4)
   enzyme: 3-dehydroquinate synthase [Escherichia coli], encoded by aroB (b3389); cofactors: Zn2+, NAD+, Co2+; inhibited by α-(2,6-anhydro-3-deoxy-D-arabino-heptulopyranosid)onate 7-phosphonate (competitive), 2-O-methyl cyclic 3-deoxy-D-arabino-heptulosonate 7-phosphate, β-(2,6-anhydro-3-deoxy-D-arabino-heptulopyranosid)onate 7-phosphate (competitive), a oxygen substituted quinate, 3-deoxy-D-arabino-heptulosonate 7-phosphate (competitive), α-(2,6-anhydro-3-deoxy-D-arabino-heptulopyranosid)onate 7-phosphate (competitive), NAD+; located in cytosol
   enzyme: 3-dehydroquinate synthase [Saccharomyces cerevisiae], encoded by ARO1 (YDR127W); located in cytosol
   enzyme: 3-dehydroquinate synthase, gene not recorded; cofactors: Mn2+, NAD+; inhibited by NADH, Cd2+, Cu2+
   enzyme: 3-dehydroquinate synthase [Bacillus subtilis], encoded by aroB; located in cytosol
3. 3-dehydroquinate <=> H2O + 3-dehydroshikimate (EC 4.2.1.10)
   enzyme: dehydroquinate dehydratase [Gluconobacter oxydans], encoded by GOX0437 (Q5FTS6)
   enzyme: 3-dehydroquinate dehydratase [Methanococcus maripaludis], encoded by aroD (MMP1394)
   enzyme: 3-dehydroquinate dehydratase [Saccharomyces cerevisiae], encoded by ARO1 (YDR127W); located in cytosol
   enzyme: dehydroquinate dehydratase [Acinetobacter sp. ADP1], encoded by quiB (ACIAD1713)
   enzyme: dehydroquinate dehydratase [Arabidopsis thaliana], encoded by AT3G06350 (At3g06350); located in chloroplast, chloroplast stroma
   enzyme: 3-dehydroquinate dehydratase [Amycolatopsis methanolica], encoded by aroQ (P46380)
   enzyme: 3-dehydroquinate dehydratase, gene not recorded (protein AroC)
   enzyme: 3-dehydroquinate dehydratase [Corynebacterium glutamicum], encoded by qsuC (cgR_0494)
   enzyme: 3-dehydroquinate dehydratase [Escherichia coli], encoded by aroD (b1693); inhibited by succinate (competitive), diethylpyrocarbonate, acetate (competitive), sodium tetrahydridoborate, chloride (competitive), 3-dehydroquinate; located in cytosol
   enzyme: 3-dehydroquinate dehydratase [Bacillus subtilis], encoded by aroC
4. H+ + 3-dehydroshikimate + NADPH => shikimate + NADP+ (EC 1.1.1.25)
   enzyme: shikimate dehydrogenase [Escherichia coli], encoded by aroE (b3281); inhibited by shikimate (mixed); located in cytosol
   enzyme: shikimate dehydrogenase [Arabidopsis thaliana], encoded by AT3G06350 (At3g06350); located in chloroplast, chloroplast stroma
   enzyme: shikimate dehydrogenase [Methanocaldococcus jannaschii], encoded by aroE (MJ1084); cofactors: Zn2+
   enzyme: shikimate dehydrogenase [Saccharomyces cerevisiae], encoded by ARO1 (YDR127W); located in cytosol
   enzyme: shikimate dehydrogenase [Bacillus subtilis], encoded by aroD
5. shikimate + ATP => H+ + shikimate 3-phosphate + ADP (EC 2.7.1.71)
   enzyme: shikimate kinase, gene not recorded; cofactors: Mg2+; inhibited by shikimate 3-phosphate, ADP, prephenate (allosteric), chorismate (allosteric), EDTA, p-hydroxymercuribenzoate
   enzyme: shikimate kinase [Arabidopsis thaliana], encoded by SK2 (At4g39540), SK1 (At2g21940); cofactors: Mg2+
   enzyme: shikimate kinase [Methanocaldococcus jannaschii], encoded by aroK (MJ1440)
   enzyme: shikimate kinase [Escherichia coli], encoded by aroL (b0388); cofactors: Mg2+; located in cytosol
   enzyme: shikimate kinase [Escherichia coli], encoded by aroK (b3390); located in cytosol
   enzyme: shikimate kinase [Saccharomyces cerevisiae], encoded by ARO1 (YDR127W); located in cytosol
   enzyme: shikimate kinase [Bacillus subtilis], encoded by aroI
6. shikimate 3-phosphate + phosphoenolpyruvate <=> 5-enolpyruvoyl-shikimate 3-phosphate + phosphate (EC 2.5.1.19)
   enzyme: 5-enolpyruvoylshikimate-3-phosphate synthase, gene not recorded; activated by Na+, K+, Rb+, ammonium, Li+, Cs+; inhibited by glyphosate (competitive)
   enzyme: 3-phosphoshikimate 1-carboxyvinyltransferase [Saccharomyces cerevisiae], encoded by ARO1 (YDR127W); located in cytosol
   enzyme: 3-phosphoshikimate 1-carboxyvinyltransferase [Escherichia coli], encoded by aroA (b0908); activated by phosphoenolpyruvate; inhibited by pyridoxal 5'-phosphate, pyruvate, glyphosate (competitive), 5-enolpyruvoyl-shikimate 3-phosphate, 3-bromopyruvate; located in cytosol
   enzyme: 3-phosphoshikimate 1-carboxyvinyltransferase [Bacillus subtilis], encoded by aroE
7. 5-enolpyruvoyl-shikimate 3-phosphate => phosphate + chorismate (EC 4.2.3.5)
   enzyme: chorismate synthase, gene not recorded; cofactors: a reduced flavin
   enzyme: chorismate synthase [Escherichia coli], encoded by aroC (b2329); cofactors: FMNH2; inhibited by (6S)-6-fluoro-5-enolpyruvoylshikimate 3-phosphate (competitive), (6R)-6-fluoro-5-enolpyruvoylshikimate 3-phosphate (competitive); located in cytosol
   enzyme: chorismate synthase [Bacillus subtilis], encoded by aroF
8. chorismate + L-glutamine => H+ + anthranilate + L-glutamate + pyruvate (EC 4.1.3.27)
   enzyme: anthranilate synthase [Escherichia coli], encoded by trpE (b1264) + trpD (b1263); cofactors: Mg2+; inhibited by L-tryptophan (noncompetitive), L-tryptophan (competitive), 7-methyl-L-tryptophan (competitive); located in cytosol
   enzyme: anthranilate synthase [Ruta graveolens], encoded by AANTSYNB (Q41156)
   enzyme: anthranilate synthase [Pseudomonas aeruginosa], encoded by phnB (PA1002) + phnA (PA1001), trpG (PA0649) + trpE (PA0609)
   enzyme: anthranilate synthase [Sulfolobus solfataricus], encoded by trpE (SSO0893) + trpG (SSO0894); inhibited by L-tryptophan (competitive)
   enzyme: anthranilate synthase [Thermotoga maritima], encoded by trpE (TM_0142) + trpGD (TM_0141)
9. anthranilate + 5-phospho-α-D-ribose 1-diphosphate <=> N-(5-phosphoribosyl)-anthranilate + diphosphate (EC 2.4.2.18)
   enzyme: anthranilate phosphoribosyl transferase [Escherichia coli], encoded by trpD (b1263)
   enzyme: anthranilate phosphoribosyltransferase [Thermotoga maritima], encoded by trpGD (TM_0141)
10. N-(5-phosphoribosyl)-anthranilate => 1-(2-carboxyphenylamino)-1-deoxy-D-ribulose 5-phosphate (EC 5.3.1.24)
   enzyme: phosphoribosylanthranilate isomerase [Thermotoga maritima], encoded by trpF (TM_0139)
   enzyme: phosphoribosylanthranilate isomerase [Chlamydia trachomatis], encoded by trpF (CTL0581)
   enzyme: phosphoribosylanthranilate isomerase [Escherichia coli], encoded by trpC (b1262); located in cytosol
11. H+ + 1-(2-carboxyphenylamino)-1-deoxy-D-ribulose 5-phosphate => (1S,2R)-1-C-(indol-3-yl)glycerol 3-phosphate + CO2 + H2O (EC 4.1.1.48)
   enzyme: indole-3-glycerol phosphate synthase [Thermotoga maritima], encoded by trpC (TM_0140); inhibited by phosphate (competitive)
   enzyme: indole-3-glycerol phosphate synthase [Escherichia coli], encoded by trpC (b1262); inhibited by 5-fluoroanthranilate, 4-methylanthranilate, 5-methylanthranilate, 3-methylanthranilate, anthranilate, rCdRP; located in cytosol
   enzyme: indole-3-glycerol phosphate synthase [Thermococcus kodakarensis], encoded by trpC (TK0252)
   enzyme: indole-3-glycerol phosphate synthase [Sulfolobus solfataricus], encoded by trpC (SSO0895)
12. (1S,2R)-1-C-(indol-3-yl)glycerol 3-phosphate <=> indole + D-glyceraldehyde 3-phosphate (EC 4.1.2.8)
   enzyme: tryptophan synthase subunit α [Thermococcus kodakarensis], encoded by trpA (TK0258)
   enzyme: indole-3-glycerol phosphate lyase [Zea mays], encoded by Bx1 (P42390)
   enzyme: Indole-3-glycerol phosphate lyase [Zea mays], encoded by Igl (Q9FQ77)
   enzyme: indoleglycerol phosphate aldolase [Thermotoga maritima], encoded by trpA (TM_0137); located in cytosol
   enzyme: indoleglycerol phosphate aldolase [Escherichia coli], encoded by trpA (b1260); inhibited by indolepropanol phosphate (competitive); located in cytosol
13. L-serine + indole => L-tryptophan + H2O (EC 4.2.1.122)
   enzyme: tryptophan synthase [Thermotoga maritima], encoded by trpB2 (TM_0539), trpB1 (TM_0138)
   enzyme: tryptophan synthase [Arabidopsis thaliana], encoded by TSB1 (At5g54810); located in plastid
   enzyme: tryptophan synthase [Escherichia coli], encoded by trpB (b1261); cofactors: pyridoxal 5'-phosphate; located in cytosol
   enzyme: tryptophan synthase β subunit dimer [Thermococcus kodakarensis], encoded by trpB (TK0257)
   enzyme: tryptophan synthase [Arabidopsis thaliana], encoded by TSBType2 (Q9FFW8)
14. chorismate <=> prephenate (EC 5.4.99.5)
   enzyme: chorismate mutase [Arabidopsis thaliana], encoded by AtCM2 (At5g10870); located in cytosol
   enzyme: chorismate mutase [Salinispora tropica], encoded by Strop_3818 (A4XBF0)
   enzyme: chorismate mutase, gene not recorded (protein AroH); inhibited by prephenate
   enzyme: chorismate mutase [Escherichia coli], encoded by tyrA (b2600); inhibited by L-tyrosine, prephenate; located in cytosol
   enzyme: chorismate mutase [Arabidopsis thaliana], encoded by AtCM1 (At3g29200); activated by L-tryptophan (allosteric); inhibited by L-phenylalanine (allosteric), L-tyrosine (allosteric); located in chloroplast
   enzyme: chorismate mutase [Arabidopsis thaliana], encoded by CM3 (At1g69370); activated by L-tryptophan (allosteric); inhibited by L-tyrosine (allosteric), L-phenylalanine (allosteric); located in chloroplast
   enzyme: chorismate mutase [Escherichia coli], encoded by pheA (b2599); inhibited by (S)-2-hydroxyglutarate, prephenate (competitive), citrate (competitive), L-phenylalanine (allosteric), 2,4,6-trinitrobenzene sulfonate; located in cytosol
   enzyme: chorismate mutase [Bacillus subtilis], encoded by aroA
   enzyme: chorismate mutase [Bacillus subtilis], encoded by aroH; located in cytosol
   follows step 7
15. prephenate + NAD+ => 3-(4-hydroxyphenyl)pyruvate + CO2 + NADH (EC 1.3.1.12)
   enzyme: prephenate dehydrogenase [Actinoalloteichus caeruleus], encoded by novF (Q9L9G2)
   enzyme: prephenate dehydrogenase [Escherichia coli], encoded by tyrA (b2600); inhibited by L-tyrosine (competitive); located in cytosol
16. 3-(4-hydroxyphenyl)pyruvate + L-glutamate <=> L-tyrosine + 2-oxoglutarate (EC 2.6.1.1, 2.6.1.57, 2.6.1.5, 2.6.1.27)
   enzyme: tyrosine aminotransferase [Prunella vulgaris], encoded by tat (A0A0U1ZFM1); cofactors: pyridoxal 5'-phosphate; located in cytosol
   enzyme: L-tyrosine transaminase, gene not recorded; activated by pyridoxal 5'-phosphate
   enzyme: L-tyrosine:2-oxoglutarate aminotransferase [Saccharomyces cerevisiae], encoded by ARO8 (YGL202W); cofactors: pyridoxal 5'-phosphate
   enzyme: L-tyrosine:2-oxoglutarate aminotransferase [Tapinella panuoides], encoded by atrD (B7STY2)
   enzyme: tyrosine aminotransferase [Pseudomonas aeruginosa], encoded by phhC (PA0870)
   enzyme: L-tyrosine:2-oxoglutarate aminotransferase [Saccharomyces cerevisiae], encoded by ARO9 (YHR137W)
   enzyme: L-tyrosine:2-oxoglutarate aminotransferase [Arabidopsis thaliana], encoded by TAA1 (At1g70560); located in cytoplasm
   enzyme: tyrosine aminotransferase, gene not recorded (protein subunit TAT 2); inhibited by α-aminooxy-β-phenylpropionate, (R)-3-(3,4-dihydroxyphenyl)lactate, carboxymethoxylamine
   enzyme: tyrosine aminotransferase [Homo sapiens], encoded by TAT (P17735); cofactors: pyridoxal 5'-phosphate
   enzyme: tyrosine aminotransferase [Rattus norvegicus], encoded by Tat (P04694); cofactors: pyridoxal 5'-phosphate
   enzyme: tyrosine aminotransferase [Escherichia coli], encoded by aspC (b0928); located in cytosol
   enzyme: tyrosine aminotransferase [Escherichia coli], encoded by tyrB (b4054); cofactors: pyridoxal 5'-phosphate; inhibited by 3-methyl-2-oxobutanoate, L-leucine, L-tyrosine; located in cytosol
   enzyme: tyrosine aminotransferase, gene not recorded (protein subunits of TAT1); inhibited by (R)-3-(3,4-dihydroxyphenyl)lactate, α-aminooxy-β-phenylpropionate, carboxymethoxylamine
   enzyme: tyrosine aminotransferase [Bacillus subtilis], encoded by aroJ
17. H+ + prephenate <=> 3-phenyl-2-oxopropanoate + H2O + CO2 (EC 4.2.1.51)
   enzyme: prephenate dehydratase [Escherichia coli], encoded by pheA (b2599); inhibited by cis-aconitate (competitive), chorismate, α-oxo-1-carboxy-5,6-dihydrothiopyranpropanoate S-oxide (competitive), 5,5'-dithio-bis-2-nitrobenzoate, N-ethylmaleimide, tetranitromethane, trans-aconitate (competitive), L-phenylalanine (allosteric), α-oxo-1-carboxy-4-tetrahydrothiopyranpropanoate S-oxide (competitive); located in cytosol
   enzyme: prephenate dehydratase, gene not recorded (protein PheA); activated by L-methionine (allosteric), L-leucine (allosteric); inhibited by L-phenylalanine (competitive), L-tryptophan (competitive)
   enzyme: prephenate dehydratase [Pseudomonas aeruginosa], encoded by pheC (PA3475)
   enzyme: prephenate dehydratase [Bacillus subtilis], encoded by pheA
   follows step 14
18. 3-phenyl-2-oxopropanoate + L-glutamate <=> L-phenylalanine + 2-oxoglutarate (EC 2.6.1.1, 2.6.1.57, 2.6.1.27)
   enzyme: glutamate:phenylalanine aminotransferase [Cucumis melo], encoded by ArAT1 (D7F4K3)
   enzyme: phenylalanine transaminase [Escherichia coli], encoded by ilvE (b3770); located in cytosol
   enzyme: phenylalanine transaminase [Escherichia coli], encoded by aspC (b0928); cofactors: pyridoxal 5'-phosphate; inhibited by maleate (competitive), 2-methylaspartate (allosteric); located in cytosol
   enzyme: L-phenylalanine:2-oxoglutarate aminotransferase [Arabidopsis thaliana], encoded by TAA1 (At1g70560); located in cytoplasm
   enzyme: L-phenylalanine aminotransferase [Rattus norvegicus], encoded by Got2 (P00507)
   enzyme: L-phenylalanine:2-oxoglutarate aminotransferase [Saccharomyces cerevisiae], encoded by ARO8 (YGL202W); cofactors: pyridoxal 5'-phosphate
   enzyme: glutamate:phenylpyruvate aminotransferase, gene not recorded (protein aromatic amino acid transaminase)
   enzyme: phenylalanine aminotransferase [Escherichia coli], encoded by tyrB (b4054); cofactors: pyridoxal 5'-phosphate; inhibited by 3-methyl-2-oxobutanoate, L-tyrosine, L-leucine; located in cytosol
   enzyme: phenylalanine transaminase [Petunia x hybrida], encoded by PPY-AT
   enzyme: phenylalanine transaminase [Bacillus subtilis], encoded by hisC, aroJ

Genes (60): aroG, aroH, aroF, aroA, aroB, ARO1, GOX0437, aroD, quiB, AT3G06350, aroQ, qsuC, aroC, aroE, SK2, aroK, aroL, SK1, aroI, trpE, trpD, AANTSYNB, phnB, phnA, trpG, trpGD, trpF, trpC, trpA, Bx1, Igl, trpB2, TSB1, trpB1, trpB, TSBType2, AtCM2, Strop_3818, tyrA, AtCM1, CM3, pheA, novF, tat, ARO8, atrD, phhC, ARO9, TAA1, TAT, Tat, aspC, tyrB, aroJ, pheC, ArAT1, ilvE, Got2, PPY-AT, hisC

The pathway described above is: superpathway of aromatic amino acid biosynthesis

Identifier: COMPLETE-ARO-PWY
Synonyms: superpathway of L-phenylalanine, L-tyrosine, and L-tryptophan biosynthesis
Pathway class: Amino Acid Biosynthesis
Part of: superpathway of chorismate metabolism
Sub-pathways: superpathway of L-tryptophan biosynthesis; L-tyrosine biosynthesis I; L-phenylalanine biosynthesis I; chorismate biosynthesis I
Expected taxonomic range: Bacteria
Key reactions: prephenate dehydrogenase; prephenate dehydratase
